tRNA-intron splicing endonuclease complex
Organism: Homo sapiens
Complex Portal accession: CPX-2707
Assembly: Heteropentamer

Initiates tRNA splicing in those pre-tRNAs that contain an intron by cleaving on both sides of this element. Ligation of the two exons is then performed by the tRNA-splicing ligase complex (CPX-6411). CLP1 has been observed to influence the level of premature and mature tRNA gene products but the mechanism for this is not yet understood.

Gene Ontology: tRNA-intron endonuclease activity (GO:0000213); tRNA binding (GO:0000049); tRNA-type intron splice site recognition and cleavage (GO:0000379); tRNA-intron endonuclease complex (GO:0000214)

Components:
1. TSEN54 (tRNA-splicing endonuclease subunit Sen54, UniProt Q7Z6J9), 1 copy
2. TSEN2 (tRNA-splicing endonuclease subunit Sen2, UniProt Q8NCE0), 1 copy
3. TSEN15 (tRNA-splicing endonuclease subunit Sen15, UniProt Q8WW01), 1 copy
4. CLP1 (Polyribonucleotide 5'-hydroxyl-kinase Clp1, UniProt Q92989), 1 copy
5. TSEN34 (tRNA-splicing endonuclease subunit Sen34, UniProt Q9BSV6), 1 copy

Disease: Pontocerebellar hypoplasia type 4 (PCH4) is a very rare form of PCH, characterized by prenatal onset of polyhydramnios and contractures followed by hypertonia, severe clonus, primary hypoventilation leading to an early postnatal death. [MONDO:0009166]; Pontocerebellar hypoplasia type 2 (PCH2) is the most common subtype of pontocerebellar hypoplasia characterized by neonatal onset and a lack of voluntary motor development and later progressive microencephaly, generalized clonus, development of chorea and spasticity. The majority of patients will not reach puberty. [MONDO:0016759]
EC: 4.6.1.16
Rhea reactions: RHEA:54580
Evidence: physical interaction evidence used in manual assertion (ECO:0000353); intact:EBI-48422871
References: PMID 24766809, PMID 17495927, PMID 34584079